W 7
Mus musculus, Comparative Toxicogenomics Database, MeSH C017967

W 7 results in decreased activity of protein:
- Nr3c1 (PMID 7887964)
- Tnfsf11 (PMID 21869564)
- Trpc6 (PMID 17603544)

Interactions in context:
- W 7 affects the reaction [[Cadmium co-treated with TNFSF11 protein co-treated with CSF1R protein] affects the expression of ACP5 protein] (PMID 32522522)
- W 7 inhibits the reaction [TNFSF11 protein results in increased expression of ACP5 mRNA] (PMID 21869564)
- W 7 inhibits the reaction [rutecarpine results in increased localization of AHR protein] (PMID 19853001)
- W 7 inhibits the reaction [bisphenol A results in increased expression of BAX protein] (PMID 24905940)
- W 7 inhibits the reaction [bisphenol A results in decreased expression of BCL2 protein] (PMID 24905940)
- W 7 inhibits the reaction [TNFSF11 protein results in increased expression of CALCR mRNA] (PMID 21869564)
- W 7 inhibits the reaction [TNFSF11 protein results in increased expression of CAR2 mRNA] (PMID 21869564)
- W 7 inhibits the reaction [bisphenol A results in increased cleavage of CASP3 protein] (PMID 24905940)
- W 7 inhibits the reaction [bisphenol A results in increased expression of and results in increased cleavage of CASP3 protein] (PMID 26096086)
- W 7 inhibits the reaction [Tetradecanoylphorbol Acetate results in increased expression of CD44 protein] (PMID 9929743)
- W 7 inhibits the reaction [histamine trifluoromethyl-toluidide results in increased activity of CREB1 protein] (PMID 18508907)
- W 7 affects the reaction [[Cadmium co-treated with TNFSF11 protein co-treated with CSF1R protein] affects the expression of NFATC1 protein] (PMID 32522522)
- W 7 inhibits the reaction [TNFSF11 protein results in increased expression of CTSK mRNA] (PMID 21869564)
- W 7 inhibits the reaction [rutecarpine results in increased activity of and results in increased expression of CYP1A1 protein] (PMID 19853001)
- W 7 inhibits the reaction [rutecarpine results in increased expression of CYP1A1 mRNA] (PMID 19853001)
- W 7 inhibits the reaction [TNFSF11 protein results in increased expression of DCSTAMP mRNA] (PMID 21869564)
- W 7 inhibits the reaction [3-Pyridinecarboxylic acid, 1,4-dihydro-2,6-dimethyl-5-nitro-4-(2-(trifluoromethyl)phenyl)-, Methyl ester results in increased expression of FOS mRNA] (PMID 7531829)
- W 7 inhibits the reaction [Hexachlorocyclohexane results in increased expression of FOS mRNA] (PMID 7531829)
- W 7 inhibits the reaction [histamine trifluoromethyl-toluidide results in increased activity of HRH1 protein] (PMID 18508907)
- W 7 inhibits the reaction [Calcium results in increased activity of KCNE1 protein] (PMID 1655403)
- W 7 inhibits the reaction [KCNJ11 protein mutant form results in increased abundance of Calcium] (PMID 17189350)
- W 7 inhibits the reaction [bisphenol A results in increased phosphorylation of MAPK1 protein] (PMID 24905940)
- W 7 inhibits the reaction [bisphenol A results in increased phosphorylation of MAPK3 protein] (PMID 24905940)
- W 7 inhibits the reaction [cypermethrin results in increased phosphorylation of and results in increased activity of MAPK3 protein] (PMID 29149324)
- W 7 inhibits the reaction [TNFSF11 protein results in increased expression of NFATC1 mRNA] (PMID 21869564)
- W 7 inhibits the reaction [Colforsin results in increased expression of NR4A1 mRNA] (PMID 23183170)
- W 7 inhibits the reaction [Colforsin results in increased expression of NR4A1 protein] (PMID 23183170)
- W 7 affects the reaction [PDK1 protein affects the abundance of Cyclic AMP] (PMID 28887310)
- W 7 inhibits the reaction [cypermethrin results in increased phosphorylation of and results in increased activity of RAF1 protein] (PMID 29149324)
- W 7 inhibits the reaction [Colforsin results in increased expression of STAR mRNA] (PMID 23183170)
- W 7 inhibits the reaction [Colforsin results in increased expression of STAR protein] (PMID 23183170)
- W 7 inhibits the reaction [tert-Butylhydroperoxide results in increased secretion of TNF protein] (PMID 17369293)

Effects on cell and tissue processes:
- W 7 inhibits the reaction [bisphenol A results in decreased cell growth], in Spermatocytes, Cell Line (PMID 26096086)
- W 7 inhibits the reaction [[Cadmium Chloride results in increased abundance of Cadmium] promotes the reaction [[TNFSF11 protein co-treated with CSF1R protein] results in increased osteoclast differentiation]], in Bone Marrow, Monocytes, Cells, Cultured (PMID 32522522)
- W 7 inhibits the reaction [bisphenol A affects regulation of mitochondrial membrane potential], in Sertoli Cells, Cell Line (PMID 24905940)
- W 7 inhibits the reaction [bisphenol A results in increased release of cytochrome c from mitochondria], in Sertoli Cells, Cell Line (PMID 24905940)
